Organism: Homo sapiens
Source: OmniPath curated transcription factor targets

Targets, with the resources that list them (1):
- MYC (MYC proto-oncogene, bHLH transcription factor): CollecTRI, SIGNOR; PMID 26522984

Transcription factor: ZMIZ1 (zinc finger MIZ-type containing 1)
